L-serine biosynthesis in Escherichia coli O157:H7 (strain EC4115 / EHEC)

Class: Amino-acid biosynthesis

Sub-pathway: L-serine from 3-phospho-D-glycerate
Step 2 of 3: Phosphoserine aminotransferase, gene serC (ECH74115_1068), UniProt B5YT41, EC 2.6.1.52
  O-phospho-L-serine + 2-oxoglutarate = 3-phosphooxypyruvate + L-glutamate [RHEA:14329]
  4-(phosphooxy)-L-threonine + 2-oxoglutarate = (R)-3-hydroxy-2-oxo-4-phosphooxybutanoate + L-glutamate [RHEA:16573]
  Cofactors: pyridoxal 5'-phosphate
  Location: Cytoplasm
  Evidence for the pathway: by sequence model
